Reaction: S-methyl-5'-thioadenosine (MNXM1101977) + a 3-[(3S)-3-amino-3-carboxypropyl]-uridine47 in tRNAPhe (MNXM148712) + H(+) (MNXM1) = S-adenosyl-L-methionine (MNXM1363767) + a uridine47 in tRNAPhe (MNXM148854)
Mass and charge balanced.

The same reaction in each source database:
- MetaCyc: S-adenosyl-L-methionine + a uridine47 in tRNAPhe => a 3-[(3S)-3-amino-3-carboxypropyl]-uridine47 in tRNAPhe + S-methyl-5'-thioadenosine + H+

Names: tRNA-uridine aminocarboxypropyltransferase
EC numbers: 2.5.1.25 (tRNA-uridine aminocarboxypropyltransferase)
Source identifiers: MetaCyc 2.5.1.25-RXN
MetaNetX MNXR115176
